Protein: CASQ1 (calsequestrin 1)
Species: Oryctolagus cuniculus
Database: PhosphoSitePlus regulatory sites
Protein type: Calcium-binding; Mitochondrial
UniProt: P07221

Modified sites with a known effect (1):
- T381 phosphorylation: VLEGEINtEDDDDED | domain Calsequestrin | function: molecular association, regulation | protein binding: ASPH (induced) | note: increases Ca2+ binding capacity of calsequestrin 1 | PMID 19230141
